(4Z,7Z,10Z,13Z,16Z,19Z)-docosahexaenoyl-CoA + FAD + H(+) = (2E,4Z,7Z,10Z,13Z,16Z,19Z)-docosaheptaenoyl-CoA + FADH2
Rhea reaction RHEA:40883

Participants:
- (4Z,7Z,10Z,13Z,16Z,19Z)-docosahexaenoyl-CoA [(4Z,7Z,10Z,13Z,16Z,19Z)-docosahexaenoyl-CoA(4−)]: CHEBI:74298; formula C43H62N7O17P3S, charge -4; SMILES CC/C=C\C/C=C\C/C=C\C/C=C\C/C=C\C/C=C\CCC(=O)SCCNC(=O)CCNC(=O)[C@H](O)C(C)(C)COP(=O)([O-])OP(=O)([O-])OC[C@H]1O[C@@H](n2cnc3c(N)ncnc32)[C@H](O)[C@@H]1OP(=O)([O-])[O-]
- FAD [FAD(3−)]: CHEBI:57692; formula C27H30N9O15P2, charge -3; SMILES Cc1cc2nc3c(=O)[n-]c(=O)nc-3n(C[C@H](O)[C@H](O)[C@H](O)COP(=O)([O-])OP(=O)([O-])OC[C@H]3O[C@@H](n4cnc5c(N)ncnc54)[C@H](O)[C@@H]3O)c2cc1C
- H(+) [hydron]: CHEBI:15378; formula H, charge 1; SMILES [H+]
- (2E,4Z,7Z,10Z,13Z,16Z,19Z)-docosaheptaenoyl-CoA [(2E,4Z,7Z,10Z,13Z,16Z,19Z)-docosaheptaenoyl-CoA(4−)]: CHEBI:77559; formula C43H60N7O17P3S, charge -4; SMILES CC/C=C\C/C=C\C/C=C\C/C=C\C/C=C\C/C=C\C=C\C(=O)SCCNC(=O)CCNC(=O)[C@H](O)C(C)(C)COP(=O)([O-])OP(=O)([O-])OC[C@H]1O[C@@H](n2cnc3c(N)ncnc32)[C@H](O)[C@@H]1OP(=O)([O-])[O-]
- FADH2 [FADH2(2−)]: CHEBI:58307; formula C27H33N9O15P2, charge -2; SMILES Cc1cc2c(cc1C)N(C[C@H](O)[C@H](O)[C@H](O)COP(=O)([O-])OP(=O)([O-])OC[C@H]1O[C@@H](n3cnc4c(N)ncnc43)[C@H](O)[C@@H]1O)c1[nH]c(=O)[nH]c(=O)c1N2
Reaction SMILES (left to right): CC/C=C\C/C=C\C/C=C\C/C=C\C/C=C\C/C=C\CCC(=O)SCCNC(=O)CCNC(=O)[C@H](O)C(C)(C)COP(=O)([O-])OP(=O)([O-])OC[C@H]1O[C@@H](N2C=NC3=C2N=CN=C3N)[C@H](O)[C@@H]1OP(=O)([O-])[O-].CC1=CC2=C(C=C1C)N(C[C@H](O)[C@H](O)[C@H](O)COP(=O)([O-])OP(=O)([O-])OC[C@H]1O[C@@H](N3C=NC4=C3N=CN=C4N)[C@H](O)[C@@H]1O)C1=NC(=O)[N-]C(=O)C1=N2.[H+]>>CC/C=C\C/C=C\C/C=C\C/C=C\C/C=C\C/C=C\C=C\C(=O)SCCNC(=O)CCNC(=O)[C@H](O)C(C)(C)COP(=O)([O-])OP(=O)([O-])OC[C@H]1O[C@@H](N2C=NC3=C2N=CN=C3N)[C@H](O)[C@@H]1OP(=O)([O-])[O-].CC1=CC2=C(C=C1C)N(C[C@H](O)[C@H](O)[C@H](O)COP(=O)([O-])OP(=O)([O-])OC[C@H]1O[C@@H](N3C=NC4=C3N=CN=C4N)[C@H](O)[C@@H]1O)C1=C(N2)C(=O)NC(=O)N1
Status: approved, chemically balanced.

Literature: PMID:16020546
